iCBG21FR (BioModels MODEL2102050001): G cgb01100 (part 4 of 4)
Organism: Corynebacterium glutamicum ATCC 13032
558 reactions and 478 genes.

reaction | equation | compartment | EC | gene rule | PMID
FDMO3: FMNH2-dependent monooxygenase (ethanesulfonate) | O2 + Reduced FMN + Ethanesulfonate -> Acetaldehyde + H2O + H+ + FMN + Sulfite | cytosol | - | lcl_NC_006958_1_prot_WP_011014210_1_1184 | -
FDMO3_1: FMN dependent monooxygenase  hexanesulfonate | Hexanesulfonate + Flavin mononucleotide reduced + O2 -> H2O + H+ + FMN + Hexanal + Sulfite | cytosol | - | lcl_NC_006958_1_prot_WP_011014210_1_1184 | -
ALDD6: Aldehyde dehydrogenase  hexanal  NAD | NAD+ + H2O + Hexanal -> NADH + 2 H+ + Hexanoate (n-C6:0) | cytosol | 1.2.1.5, 1.2.1.36, 1.2.1.3, 1.2.1.48 | lcl_NC_006958_1_prot_WP_011013720_1_527 or lcl_NC_006958_1_prot_WP_011015295_1_2545 | -
FDMO4: FMNH2-dependent monooxygenase (butanesulfonate) | Reduced FMN + O2 + Butanesulfonate -> FMN + Butanal + Sulfite + H2O + H+ | cytosol | 1.14.14.5 | lcl_NC_006958_1_prot_WP_011014210_1_1184 | -
FDMO4_1: FMN dependent monooxygenase  taurine | O2 + Flavin mononucleotide reduced + Taurine -> Aminoacetaldehyde + H2O + H+ + Sulfite + FMN | cytosol | - | lcl_NC_006958_1_prot_WP_011014210_1_1184 | -
ALDD31_1: Aldehyde dehydrogenase  aminoacetaldehyde  NAD | Aminoacetaldehyde + NAD+ + H2O -> NADH + H+ + Glycine | cytosol | - | lcl_NC_006958_1_prot_WP_011013720_1_527 or lcl_NC_006958_1_prot_WP_011015295_1_2545 | -
FDMO5_1: FMN dependent monooxygenase  sulfoacetate | Sulfoacetate + Flavin mononucleotide reduced + O2 -> Glyoxylate + H2O + H+ + FMN + Sulfite | cytosol | - | lcl_NC_006958_1_prot_WP_011014210_1_1184 | -
GLXO1: Glyoxylate oxidase | Glyoxylate + H2O + NAD+ -> NADH + 2 H+ + Oxalate | cytosol | - | lcl_NC_006958_1_prot_WP_011013720_1_527 or lcl_NC_006958_1_prot_WP_011015295_1_2545 or lcl_NC_006958_1_prot_WP_011015386_1_2669 | -
FDMO6: FMNH2-dependent monooxygenase (sulfoacetate) | Reduced FMN + O2 + Sulfoacetate -> Glyoxylate + FMN + H2O + H+ + Sulfite | cytosol | - | lcl_NC_006958_1_prot_WP_011014210_1_1184 | -
FDMO6_1: FMN dependent monooxygenase  isethionate | Isethionate + Flavin mononucleotide reduced + O2 -> Glycolaldehyde + H2O + H+ + FMN + Sulfite | cytosol | - | lcl_NC_006958_1_prot_WP_011014210_1_1184 | -
FDMOtau: FMNH2 dependent monooxygenase | O2 + Taurine + Reduced FMN -> Sulfite + Aminoacetaldehyde + H+ + FMN + H2O | cytosol | - | lcl_NC_006958_1_prot_WP_011014210_1_1184 | -
ALDD31: Aminoacetaldehyde oxidation | NAD+ + H2O + Aminoacetaldehyde -> NADH + 2 H+ + Glycine | cytosol | - | lcl_NC_006958_1_prot_WP_011015386_1_2669 | -
FFSD: Beta-fructofuranosidase | Sucrose 6-phosphate + H2O -> D-Fructose + D-Glucose 6-phosphate | cytosol | 3.2.1.26 | lcl_NC_006958_1_prot_WP_011014131_1_1083 or lcl_NC_006958_1_prot_WP_020948636_1_2521 | -
FOLR2: Folate reductase | Folate + NADPH + H+ -> 7,8-Dihydrofolate + NADP+ | cytosol | 1.5.1.3 | lcl_NC_006958_1_prot_WP_011013924_1_819 | -
G5SD: Glutamate-5-semialdehyde dehydrogenase | H+ + L-Glutamate 5-phosphate + NADPH -> L-Glutamate 5-semialdehyde + Phosphate + NADP+ | cytosol | 1.2.1.41 | lcl_NC_006958_1_prot_WP_003859321_1_2237 | -
G5SD2: Glutamate 5 semialdehyde dehydrogenase | NADH + L-Glutamate 5-phosphate + H+ -> NAD+ + Phosphate + L-Glutamate 5-semialdehyde | cytosol | 1.2.1.41 | lcl_NC_006958_1_prot_WP_003859321_1_2237 | -
GALKr: Galactokinase | ATP + D-Galactose <-> Alpha-D-Galactose 1-phosphate + H+ + ADP | cytosol | 2.7.1.6 | lcl_NC_006958_1_prot_WP_003856970_1_2121 | -
GLYALDDr: D-Glyceraldehyde dehydrogenase | D-Glyceraldehyde + NAD+ + H2O -> (R)-Glycerate + NADH + 2 H+ | cytosol | 1.2.1.3 | lcl_NC_006958_1_prot_WP_011013720_1_527 or lcl_NC_006958_1_prot_WP_011015295_1_2545 or lcl_NC_006958_1_prot_WP_011015386_1_2669 | -
GLYCK: Glycerate kinase | ATP + (R)-Glycerate -> H+ + ADP + 3-Phospho-D-glycerate | cytosol | 2.7.1.31 | lcl_NC_006958_1_prot_WP_011014866_1_1973 or lcl_NC_006958_1_prot_WP_080558832_1_1792 | -
PGCD: Phosphoglycerate dehydrogenase | NAD+ + 3-Phospho-D-glycerate -> NADH + 3-Phosphohydroxypyruvate + H+ | cytosol | 1.1.1.95 | lcl_NC_006958_1_prot_WP_003854094_1_1246 | -
PGM: Phosphoglycerate mutase | D-Glycerate 2-phosphate <-> 3-Phospho-D-glycerate | cytosol | 5.4.2.11, 5.4.2.12, 5.4.2.1 | lcl_NC_006958_1_prot_WP_003855496_1_392 or lcl_NC_006958_1_prot_WP_003859605_1_2123 or lcl_NC_006958_1_prot_WP_011013662_1_443 | -
GLYCK2: Glycerate kinase | ATP + (R)-Glycerate -> H+ + ADP + D-Glycerate 2-phosphate | cytosol | 2.7.1.165, 2.7.1.31 | lcl_NC_006958_1_prot_WP_011014866_1_1973 | -
GLYOX: Hydroxyacylglutathione hydrolase | (R)-S-Lactoylglutathione + H2O -> H+ + D-Lactate + Reduced glutathione | cytosol | 3.1.2.6 | lcl_NC_006958_1_prot_WP_011013350_1_53 or lcl_NC_006958_1_prot_WP_011013561_1_316 or lcl_NC_006958_1_prot_WP_011014510_1_1602 or lcl_NC_006958_1_prot_WP_020948499_1_287 | -
GTHPi: Glutathione peridoxase | Hydrogen peroxide + 2 Reduced glutathione -> Oxidized glutathione + 2 H2O | cytosol | 1.11.1.9 | lcl_NC_006958_1_prot_WP_011015234_1_2471 | -
GNK: Gluconokinase | ATP + D-Gluconate -> 6-Phospho-D-gluconate + H+ + ADP | cytosol | 2.7.1.12 | lcl_NC_006958_1_prot_WP_011015160_1_2364 or lcl_NC_006958_1_prot_WP_011015563_1_2876 | -
GTPCI: GTP cyclohydrolase I | GTP + H2O -> 2-Amino-4-hydroxy-6-(erythro-1,2,3-trihydroxypropyl)dihydropteridine triphosphate + Formate + H+ | cytosol | 3.5.4.16 | lcl_NC_006958_1_prot_WP_011015316_1_2570 | -
AKP1: Alkaline phosphatase  Dihydroneopterin | 2-Amino-4-hydroxy-6-(erythro-1,2,3-trihydroxypropyl)dihydropteridine triphosphate + 3 H2O -> Dihydroneopterin + 2 H+ + 3 Phosphate | cytosol | 3.1.3.1 | lcl_NC_006958_1_prot_WP_011015136_1_2334 | -
GTPCII: GTP cyclohydrolase II | GTP + 3 H2O -> 2 5 Diamino 6 hydroxy 4 5 phosphoribosylamino pyrimidine + 2 H+ + Diphosphate + Formate | cytosol | - | lcl_NC_006958_1_prot_WP_003856016_1_1550 | -
DHPPDA: Diaminohydroxyphosphoribosylaminopyrimidine deaminase | 2 5 Diamino 6 hydroxy 4 5 phosphoribosylamino pyrimidine + H2O + H+ -> Ammonium + 5-Amino-6-(5'-phosphoribosylamino)uracil | cytosol | - | lcl_NC_006958_1_prot_WP_011014471_1_1552 | -
GTPDPK: GTP diphosphokinase | ATP + GTP -> H+ + AMP + Guanosine 3'-diphosphate 5'-triphosphate | cytosol | 2.7.6.5 | lcl_NC_006958_1_prot_1142 or lcl_NC_006958_1_prot_WP_011265777_1_1606 | -
GTPH1: GTP diphosphohydrolase | GTP + 2 H2O -> 2 H+ + GMP + 2 Phosphate | cytosol | 3.6.1.5 | lcl_NC_006958_1_prot_WP_011265777_1_1606 | -
GUI1: Glucuronate isomerase (D-glucuronate) | D-Glucuronate <-> D-Fructuronate | cytosol | 5.3.1.12 | lcl_NC_006958_1_prot_WP_011015159_1_2363 | -
MANAO: Mannonate oxidoreductase | D-Mannonate + NAD+ <-> NADH + H+ + D-Fructuronate | cytosol | 1.1.1.57 | lcl_NC_006958_1_prot_WP_011013396_1_110 | -
GUI2: Glucuronate isomerase (D-galacturonate) | D-Galacturonate <-> D-Tagaturonate | cytosol | 5.3.1.12 | lcl_NC_006958_1_prot_WP_011015159_1_2363 | -
H2CO3D: Carboxylic acid dissociation | CO2 + H2O <-> Carbonic acid | cytosol | - | lcl_NC_006958_1_prot_WP_003853851_1_2546 | -
HCO3E: HCO3 equilibration reaction | H2O + CO2 <-> H+ + Bicarbonate | cytosol | 4.2.1.1 | lcl_NC_006958_1_prot_WP_003853851_1_2546 (can also be spontaneous) | -
PPCOAC: Propionyl-CoA carboxylase | Propanoyl-CoA + ATP + Bicarbonate -> H+ + ADP + (S)-Methylmalonyl-CoA + Phosphate | cytosol | 6.4.1.3 | lcl_NC_006958_1_prot_WP_011013826_1_677 | -
HETZK: Hydroxyethylthiazole kinase | ATP + 4-Methyl-5-(2-hydroxyethyl)-thiazole -> 4-Methyl-5-(2-phosphoethyl)-thiazole + ADP + H+ | cytosol | 2.7.1.50 | lcl_NC_006958_1_prot_WP_011014383_1_1423 | -
HISTD: Histidinol dehydrogenase | 2 NAD+ + L-Histidinol + H2O -> 2 NADH + L-Histidine + 3 H+ | cytosol | 1.1.1.23 | lcl_NC_006958_1_prot_WP_011014881_1_1994 | -
HPA3MO: 4 hydroxyphenylacetate 3 monooxygenase nadh | NADH + O2 + H+ + 4-Hydroxyphenylacetate -> H2O + 3-4-Dihydroxyphenylacetate + NAD+ | cytosol | 1.14.14.9 | lcl_NC_006958_1_prot_WP_011014383_1_1423 | -
HPPK: 2-amino-4-hydroxy-6-hydroxymethyldihydropteridine diphosphokinase | ATP + 2 Amino 4 hydroxy 6 hydroxymethyl 7 8 dihydropteridine -> AMP + H+ + 2 Amino 4 hydroxy 6 hydroxymethyl 7 8 dihydropteridine diphosphate | cytosol | - | lcl_NC_006958_1_prot_WP_011015314_1_2567 | -
FOLD3: Dihydropteroate synthase | 4-Aminobenzoate + 2 Amino 4 hydroxy 6 hydroxymethyl 7 8 dihydropteridine diphosphate -> Dihydropteroate + Diphosphate | cytosol | 2.5.1.15 | lcl_NC_006958_1_prot_WP_003853803_1_2569 or lcl_NC_006958_1_prot_WP_003855021_1_1078 | -
HSDx | NADH + L-Aspartate 4-semialdehyde + H+ -> L-Homoserine + NAD+ | cytosol | - | lcl_NC_006958_1_prot_WP_003854900_1_1147 | -
HSK: Homoserine kinase | L-Homoserine + ATP -> O-Phospho-L-homoserine + H+ + ADP | cytosol | 2.7.1.39 | lcl_NC_006958_1_prot_WP_011014183_1_1148 | -
THRS: Threonine synthase | O-Phospho-L-homoserine + H2O -> L-Threonine + Phosphate | cytosol | 4.2.3.1 | lcl_NC_006958_1_prot_WP_011014964_1_2110 | -
THRD_L: L-threonine deaminase | L-Threonine -> Ammonium + 2-Oxobutanoate | cytosol | 4.3.1.19 | lcl_NC_006958_1_prot_WP_003862033_1_2019 or lcl_NC_006958_1_prot_WP_011014022_1_951 or lcl_NC_006958_1_prot_WP_011014507_1_1599 | -
HSDy: Homoserine dehydrogenase (NADPH) | L-Aspartate 4-semialdehyde + NADPH + H+ -> L-Homoserine + NADP+ | cytosol | 1.1.1.3 | lcl_NC_006958_1_prot_WP_003854900_1_1147 | -
ICHORS: Isochorismate synthase | Chorismate <-> Isochorismate | cytosol | 5.4.4.2 | lcl_NC_006958_1_prot_WP_011014263_1_1254 | -
ICL: Isocitrate lyase | Isocitrate -> Glyoxylate + Succinate | cytosol | 4.1.3.1 | lcl_NC_006958_1_prot_WP_003859378_1_2213 | -
INSH: Inosine hydrolase | H2O + Inosine -> Hypoxanthine + D-Ribose | cytosol | 3.2.2.1, 3.2.2.2, 3.2.2.8 | lcl_NC_006958_1_prot_WP_011015421_1_2707 | -
IPMD: 3-isopropylmalate dehydrogenase | 3-Carboxy-2-hydroxy-4-methylpentanoate + NAD+ -> NADH + H+ + 3-Carboxy-4-methyl-2-oxopentanoate | cytosol | 1.1.1.85 | lcl_NC_006958_1_prot_WP_011014258_1_1248 | -
IPPMIa: 3-isopropylmalate dehydratase | 3-Carboxy-2-hydroxy-4-methylpentanoate <-> 2-Isopropylmaleate + H2O | cytosol | 4.2.1.33 | lcl_NC_006958_1_prot_WP_011014281_1_1274 and lcl_NC_006958_1_prot_WP_011014282_1_1275 | -
LCADi: Lactaldehyde dehydrogenase | L-Lactaldehyde + NAD+ + H2O -> NADH + 2 H+ + L-Lactate | cytosol | 1.2.1.22 | lcl_NC_006958_1_prot_WP_011013720_1_527 or lcl_NC_006958_1_prot_WP_011015295_1_2545 or lcl_NC_006958_1_prot_WP_011015386_1_2669 | -
MAN1PT: Mannose 1 phosphate guanylyltransferase | GTP + H+ + D-Mannose 1-phosphate -> GDP-D-mannose + Diphosphate | cytosol | 2.7.7.13 | lcl_NC_006958_1_prot_WP_011013863_1_717 | -
MAN1PT2: Mannose-1-phosphate guanylyltransferase (GDP) | GDP + H+ + D-Mannose 1-phosphate -> GDP-D-mannose + Phosphate | cytosol | 2.7.7.22 | lcl_NC_006958_1_prot_WP_011013863_1_717 | -
MCA: Methyl cis aconitase | 2-Methylcitrate <-> Methylisocitrate | cytosol | - | lcl_NC_006958_1_prot_WP_003860267_1_2417 | -
NADDP: NAD diphosphatase | NAD+ + H2O -> AMP + 2 H+ + NMN | cytosol | 3.6.1.9, 3.6.1.22 | lcl_NC_006958_1_prot_WP_011013881_1_754 or lcl_NC_006958_1_prot_WP_011014227_1_1208 | -
NMNHYD: Nicotinamide ribonucleotide phosphohydrolase | H2O + NMN -> N Ribosylnicotinamide + Phosphate | cytosol | 3.1.3.5, 3.1.3.- | lcl_NC_006958_1_prot_WP_011013325_1_23 | -
NADK: NAD kinase | ATP + NAD+ -> H+ + ADP + NADP+ | cytosol | 2.7.1.23 | lcl_NC_006958_1_prot_WP_011014345_1_1373 | -
NDPK1: Nucleoside-diphosphate kinase (ATP:GDP) | GDP + ATP <-> GTP + ADP | cytosol | 2.7.4.6 | lcl_NC_006958_1_prot_WP_003859294_1_2253 | -
NICRNS: Nicotinate D-ribonucleotide synthase (ATP) | ATP + Nicotinate D-ribonucleoside -> Nicotinate D-ribonucleotide + H+ + ADP | cytosol | 2.7.1.173 | lcl_NC_006958_1_prot_WP_011013325_1_23 | -
NNAM: Nicotinamidase | H2O + Nicotinamide -> Ammonium + Nicotinate | cytosol | 3.5.1.19 | lcl_NC_006958_1_prot_WP_011015162_1_2366 | -
NTD2pp: 5'-nucleotidase (UMP) | UMP + H2O -> Uridine + Phosphate | periplasm | 3.1.3.5 | lcl_NC_006958_1_prot_WP_011013569_1_324 | -
NTP1: Nucleoside-triphosphatase (ATP) | ATP + H2O -> H+ + ADP + Phosphate | cytosol | 3.6.4.13, 3.6.3.44, 3.6.4.12, 3.6.3.43, 3.6.4.11, 3.6.3.42, 3.6.4.10, 3.6.3.49, 3.6.3.48, 3.6.3.47, 3.6.3.46, 3.6.3.52, 3.6.3.51, 3.6.3.50, 3.6.3.12, 3.6.4.1, 3.6.3.11, 3.6.4.2, 3.6.3.10, 3.6.3.54, 3.6.4.3, 3.6.3.53, 3.6.4.4, 3.6.3.16, 3.6.4.5, 3.6.3.15, 3.6.4.6, 3.6.3.14, 3.6.4.7, 3.6.4.8, 3.6.4.9, 3.6.3.19, 3.6.3.18, 3.6.3.17, 3.6.3.23, 3.6.3.22, 3.6.3.21, 3.6.3.20, 3.6.3.27, 3.6.3.26, 3.6.3.25, 3.6.3.24, 3.6.3.29, 3.6.3.28, 3.6.3.30, 3.6.3.2, 3.6.3.34, 3.6.1.5, 3.6.3.3, 3.6.3.33, 3.6.3.32, 3.6.3.4, 3.6.3.31, 3.6.3.5, 3.6.1.8, 3.6.3.38, 3.6.3.6, 3.6.3.37, 3.6.3.7, 3.6.3.36, 3.6.3.8, 3.6.3.35, 3.6.3.9, 3.6.1.15, 3.6.3.39, 3.6.3.41, 3.6.3.40, 3.6.1.3, 3.6.3.1 | lcl_NC_006958_1_prot_WP_003860004_1_1456 or lcl_NC_006958_1_prot_WP_003863555_1_738 or lcl_NC_006958_1_prot_WP_011015390_1_2673 | -
NTP3: Nucleoside-triphosphatase (GTP) | GTP + H2O -> GDP + H+ + Phosphate | cytosol | 3.6.1.5, 3.6.5.1, 3.6.5.2, 3.6.5.3, 3.6.5.4, 3.6.5.5, 3.6.5.6, 3.6.1.15 | lcl_NC_006958_1_prot_WP_003863555_1_738 | -
NTPP11: Nucleoside triphosphate pyrophosphorylase (xtp) | XTP + H2O -> Diphosphate + H+ + Xanthosine 5'-phosphate | cytosol | 3.6.1.66, 3.6.1.- | lcl_NC_006958_1_prot_WP_011015172_1_2380 | -
NTPP2: Nucleoside triphosphate pyrophosphorylase (gtp) | GTP + H2O -> GMP + Diphosphate + H+ | cytosol | 3.6.1.8, 3.6.1.9, 3.6.1.- | lcl_NC_006958_1_prot_WP_011014016_1_943 | -
NTPP6: Nucleoside triphosphate pyrophosphorylase (atp) | ATP + H2O -> AMP + Diphosphate + H+ | cytosol | 3.6.1.8, 3.6.1.9 | lcl_NC_006958_1_prot_WP_011014016_1_943 | -
NTPTP2: Nucleoside triphosphate tripolyhydrolase | GTP + H2O -> Inorganic triphosphate + Guanosine | cytosol | - | lcl_NC_006958_1_prot_WP_011015002_1_2157 | -
ADK2: Adenylate kinase (Inorganic triphosphate) | Inorganic triphosphate + AMP <-> ADP + Diphosphate | cytosol | 2.7.4.3 | lcl_NC_006958_1_prot_WP_003854403_1_537 | -
PPA2: Inorganic triphosphatase | Inorganic triphosphate + H2O -> Phosphate + H+ + Diphosphate | cytosol | 3.6.1.25 | lcl_NC_006958_1_prot_WP_004568167_1_950 | -
OMPDC: Orotidine-5'-phosphate decarboxylase | H+ + Orotidine 5'-phosphate -> CO2 + UMP | cytosol | 4.1.1.23 | lcl_NC_006958_1_prot_WP_011014477_1_1563 | -
OPTCCL: 5 carboxy 2 oxohept 3 enedioate decarboxylation | H+ + 5-Carboxy-2-oxohept-3-enedioate -> 2-Hydroxyhepta-2-4-dienedioate + CO2 | cytosol | - | lcl_NC_006958_1_prot_WP_004567937_1_2890 | -
HHDDI: 2-hydroxyhepta-2,4-diene-1,7-dioate isomerase | 2-Hydroxyhepta-2-4-dienedioate <-> 2-Oxohept-3-ene-1,7-dioate | cytosol | - | lcl_NC_006958_1_prot_WP_004567937_1_2890 | -
P5CR: Pyrroline-5-carboxylate reductase | 2 H+ + 1-Pyrroline-5-carboxylate + NADPH -> L-Proline + NADP+ | cytosol | 1.5.1.2 | lcl_NC_006958_1_prot_WP_003855505_1_400 | -
P5CRx: Pyrroline-5-carboxylate reductase(nadh) | NADH + 2 H+ + 1-Pyrroline-5-carboxylate -> L-Proline + NAD+ | cytosol | 1.5.1.2, 1.5.99.8 | lcl_NC_006958_1_prot_WP_003855505_1_400 | -
PGLYCP: Phosphoglycolate phosphatase | 2-Phosphoglycolate + H2O -> Phosphate + Glycolate | cytosol | 3.1.3.18 | lcl_NC_006958_1_prot_WP_003856980_1_2126 or lcl_NC_006958_1_prot_WP_011014410_1_1465 | -
PHEPS: Phenylphosphate synthase | ATP + Phenol + H2O -> AMP + Phosphate + Phenylphosphate + 2 H+ | cytosol | 2.7.9.- | lcl_NC_006958_1_prot_WP_011013724_1_532 and lcl_NC_006958_1_prot_WP_011013725_1_533 | -
PMANM: Phosphomannomutase | D-Mannose 1-phosphate <-> D-Mannose 6-phosphate | cytosol | 5.4.2.8 | lcl_NC_006958_1_prot_WP_003858287_1_663 or lcl_NC_006958_1_prot_WP_003863574_1_721 or lcl_NC_006958_1_prot_WP_011013744_1_562 | -
MN6PP: Mannose 6-phosphate phosphatase | H2O + D-Mannose 6-phosphate -> D-Mannose + Phosphate | cytosol | - | lcl_NC_006958_1_prot_WP_003858506_1_891 or lcl_NC_006958_1_prot_WP_011014344_1_1371 | -
PPA: Inorganic diphosphatase | H2O + Diphosphate -> H+ + 2 Phosphate | cytosol | 3.6.1.1 | lcl_NC_006958_1_prot_WP_004568167_1_950 or lcl_NC_006958_1_prot_WP_011014016_1_943 or lcl_NC_006958_1_prot_WP_011015320_1_2575 | -
PPBNGS: Porphobilinogen synthase | 2 5-Amino-4-oxopentanoate -> Porphobilinogen + 2 H2O + H+ | cytosol | 4.2.1.24 | lcl_NC_006958_1_prot_WP_011013646_1_420 | -
HMBS: Hydroxymethylbilane synthase | 4 Porphobilinogen + H2O -> Hydroxymethylbilane + 4 Ammonium | cytosol | 2.5.1.61, 4.3.1.8 | lcl_NC_006958_1_prot_WP_011013637_1_406 | -
UPP3S: Uroporphyrinogen-III synthase | Hydroxymethylbilane -> Uroporphyrinogen III + H2O | cytosol | 4.2.1.75 | lcl_NC_006958_1_prot_WP_011013645_1_418 | -
UPPDC1: Uroporphyrinogen decarboxylase (uroporphyrinogen III) | 4 H+ + Uroporphyrinogen III -> Coproporphyrinogen III + 4 CO2 | cytosol | 4.1.1.37 | lcl_NC_006958_1_prot_WP_011265560_1_424 | -
PPND: Prephenate dehydrogenase | Prephenate + NAD+ -> NADH + 3-(4-Hydroxyphenyl)pyruvate + CO2 | cytosol | 1.3.1.12 | lcl_NC_006958_1_prot_WP_011013487_1_226 | -
PPNDH: Prephenate dehydratase | Prephenate + H+ -> H2O + CO2 + Phenylpyruvate | cytosol | 4.2.1.51, 4.2.1.91 | lcl_NC_006958_1_prot_WP_003862609_1_2768 | -
PPPGO: Protoporphyrinogen oxidase (aerobic) | Protoporphyrinogen IX + 1.5 O2 -> 3 H2O + Protoporphyrin | cytosol | 1.3.3.4 | lcl_NC_006958_1_prot_WP_011014198_1_1165 or lcl_NC_006958_1_prot_WP_011265561_1_425 | -
PRAMPC: Phosphoribosyl-AMP cyclohydrolase | 1-(5-Phosphoribosyl)-AMP + H2O -> 1-(5-Phosphoribosyl)-5-[(5-phosphoribosylamino)methylideneamino]imidazole-4-carboxamide | cytosol | 3.5.4.19 | lcl_NC_006958_1_prot_WP_011014876_1_1985 | -
PRMICI: 1-(5-phosphoribosyl)-5-[(5-phosphoribosylamino)methylideneamino)imidazole-4-carboxamide isomerase | 1-(5-Phosphoribosyl)-5-[(5-phosphoribosylamino)methylideneamino]imidazole-4-carboxamide <-> 5-[(5-phospho-1-deoxyribulos-1-ylamino)methylideneamino]-1-(5-phosphoribosyl)imidazole-4-carboxamide | cytosol | 5.3.1.16 | lcl_NC_006958_1_prot_WP_003856418_1_1988 | -
PTRCabcpp: Putrescine transport via ABC system (periplasm) | ATP [cytosol] + H2O [cytosol] + Putrescine [periplasm] -> Putrescine [cytosol] + Phosphate [cytosol] + H+ [cytosol] + ADP [cytosol] | several | 3.6.3.31 | lcl_NC_006958_1_prot_WP_011013479_1_216 or lcl_NC_006958_1_prot_WP_011013642_1_414 or lcl_NC_006958_1_prot_WP_011014540_1_1639 or lcl_NC_006958_1_prot_WP_011265910_1_2133 or (lcl_NC_006958_1_prot_WP_011013642_1_414 and lcl_NC_006958_1_prot_WP_011013644_1_416) or (lcl_NC_006958_1_prot_WP_011014540_1_1639 and lcl_NC_006958_1_prot_WP_011015122_1_2318) | -
SPMS: Spermidine synthase | S-Adenosylmethioninamine + Putrescine -> 5-Methylthioadenosine + H+ + Spermidine | cytosol | 2.5.1.16 | lcl_NC_006958_1_prot_WP_003862946_1_2576 or lcl_NC_006958_1_prot_WP_011014223_1_1201 | -
MTAN: Methylthioadenosine nucleosidase | 5-Methylthioadenosine + H2O -> Adenine + 5-Methylthio-D-ribose | cytosol | 3.2.2.16, 3.2.2.9 | lcl_NC_006958_1_prot_WP_011015392_1_2675 | -
PYDAMK: Pyridoxamine kinase | ATP + Pyridoxamine -> Pyridoxamine 5'-phosphate + H+ + ADP | cytosol | 2.7.1.35 | lcl_NC_006958_1_prot_WP_011013969_1_886 | -
PYDXK: Pyridoxal kinase | Pyridoxal + ATP -> H+ + ADP + Pyridoxal 5'-phosphate | cytosol | 2.7.1.35 | lcl_NC_006958_1_prot_WP_011013969_1_886 | -
PYDXNK: Pyridoxine kinase | ATP + Pyridoxine -> Pyridoxine 5'-phosphate + H+ + ADP | cytosol | 2.7.1.35 | lcl_NC_006958_1_prot_WP_011013969_1_886 | -
RAFH: Raffinose hydrolyzing enzyme | Raffinose + H2O -> Melibiose + D-Fructose | cytosol | 3.2.1.26 | lcl_NC_006958_1_prot_WP_011014131_1_1083 or lcl_NC_006958_1_prot_WP_020948636_1_2521 | -
RNDR1b: Ribonucleoside-diphosphate reductase (ADP) (glutaredoxin) | Glutaredoxin (reduced) + ADP -> DADP + H2O + Glutaredoxin (oxidized) | cytosol | - | lcl_NC_006958_1_prot_WP_042383447_1_2409 or (lcl_NC_006958_1_prot_WP_011015189_1_2404 and lcl_NC_006958_1_prot_WP_042383447_1_2409) | -
NDPK8: Nucleoside-diphosphate kinase (ATP:dADP) | ATP + DADP <-> DATP + ADP | cytosol | 2.7.4.6 | lcl_NC_006958_1_prot_WP_003859294_1_2253 | -
NTPP5: Nucleoside triphosphate pyrophosphorylase (datp) | DATP + H2O -> DAMP + Diphosphate + H+ | cytosol | 3.6.1.9, 3.6.1.19 | lcl_NC_006958_1_prot_WP_011014016_1_943 | -
RNDR2: Ribonucleoside-diphosphate reductase (GDP) | GDP + Reduced thioredoxin -> Oxidized thioredoxin + DGDP + H2O | cytosol | 1.17.4.1 | lcl_NC_006958_1_prot_WP_003861174_1_2844 or (lcl_NC_006958_1_prot_WP_011015189_1_2404 and lcl_NC_006958_1_prot_WP_042383447_1_2409) | -
DGK1: Deoxyguanylate kinase (dGMP:ATP) | DGMP + ATP <-> ADP + DGDP | cytosol | 2.7.4.8, 2.7.4.13, 2.7.4.12 | lcl_NC_006958_1_prot_WP_003855988_1_1561 | -
NDPK5: Nucleoside-diphosphate kinase (ATP:dGDP) | ATP + DGDP <-> DGTP + ADP | cytosol | 2.7.4.6 | lcl_NC_006958_1_prot_WP_003859294_1_2253 | -
NTPP1: Nucleoside triphosphate pyrophosphorylase (dgtp) | DGTP + H2O -> DGMP + H+ + Diphosphate | cytosol | 3.6.1.9, 3.6.1.-, 3.6.1.19 | lcl_NC_006958_1_prot_WP_011014016_1_943 | -
NTPTP1: Nucleoside triphosphate tripolyhydrolase | DGTP + H2O -> Inorganic triphosphate + Deoxyguanosine | cytosol | 3.1.5.1 | lcl_NC_006958_1_prot_WP_011015002_1_2157 | -
RNDR2b: Ribonucleoside-diphosphate reductase (GDP) (glutaredoxin) | GDP + Glutaredoxin (reduced) -> H2O + Glutaredoxin (oxidized) + DGDP | cytosol | - | lcl_NC_006958_1_prot_WP_042383447_1_2409 or (lcl_NC_006958_1_prot_WP_011015189_1_2404 and lcl_NC_006958_1_prot_WP_042383447_1_2409) | -
RNDR4b: Ribonucleoside-diphosphate reductase (UDP) (glutaredoxin) | Glutaredoxin (reduced) + UDP -> H2O + Glutaredoxin (oxidized) + DUDP | cytosol | - | lcl_NC_006958_1_prot_WP_042383447_1_2409 or (lcl_NC_006958_1_prot_WP_011015189_1_2404 and lcl_NC_006958_1_prot_WP_042383447_1_2409) | -
SADT: Sulfate adenylyltransferase | Sulfate + ATP + H+ -> Diphosphate + Adenosine 5'-phosphosulfate | cytosol | 2.7.7.4 | lcl_NC_006958_1_prot_WP_003862775_1_2685 or (lcl_NC_006958_1_prot_WP_003862775_1_2685 and lcl_NC_006958_1_prot_WP_011015403_1_2686) | -
ADSK: Adenylyl-sulfate kinase | ATP + Adenosine 5'-phosphosulfate -> H+ + 3'-Phosphoadenylyl sulfate + ADP | cytosol | 2.7.1.25 | lcl_NC_006958_1_prot_WP_011013584_1_339 or (lcl_NC_006958_1_prot_WP_003862775_1_2685 and lcl_NC_006958_1_prot_WP_011015403_1_2686) | -
PAPSR: Phosphoadenylyl-sulfate reductase (thioredoxin) | 3'-Phosphoadenylyl sulfate + Reduced thioredoxin -> Adenosine 3',5'-bisphosphate + Oxidized thioredoxin + 2 H+ + Sulfite | cytosol | 1.8.4.8 | lcl_NC_006958_1_prot_WP_003853541_1_2687 or lcl_NC_006958_1_prot_WP_003861174_1_2844 | -
BPNT: 3',5'-bisphosphate nucleotidase | Adenosine 3',5'-bisphosphate + H2O -> AMP + Phosphate | cytosol | 3.1.3.7, 3.1.3.97 | lcl_NC_006958_1_prot_WP_003862394_1_821 | -
SADT2: Sulfate adenyltransferase | ATP + Sulfate + GTP + H2O -> Phosphate + GDP + Diphosphate + Adenosine 5'-phosphosulfate | cytosol | 2.7.7.4 | lcl_NC_006958_1_prot_WP_003862775_1_2685 or lcl_NC_006958_1_prot_WP_011013696_1_484 or lcl_NC_006958_1_prot_WP_011013982_1_902 or (lcl_NC_006958_1_prot_WP_003862775_1_2685 and lcl_NC_006958_1_prot_WP_011015403_1_2686) | -
SDPDS: Succinyl-diaminopimelate desuccinylase | N-Succinyl-LL-2,6-diaminoheptanedioate + H2O -> LL-2,6-Diaminoheptanedioate + Succinate | cytosol | 3.5.1.18 | lcl_NC_006958_1_prot_WP_011014127_1_1076 or lcl_NC_006958_1_prot_WP_011015415_1_2701 | -
DAPE: Diaminopimelate epimerase | LL-2,6-Diaminoheptanedioate <-> Meso-2,6-Diaminoheptanedioate | cytosol | 5.1.1.7 | lcl_NC_006958_1_prot_WP_011014772_1_1842 | -
DAPDC: Diaminopimelate decarboxylase | Meso-2,6-Diaminoheptanedioate + H+ -> L-Lysine + CO2 | cytosol | 4.1.1.20 | lcl_NC_006958_1_prot_WP_011014180_1_1145 or lcl_NC_006958_1_prot_WP_011265883_1_2027 | -
SERD_D: D-serine deaminase | D-Serine -> Pyruvate + Ammonium | cytosol | 4.3.1.18 | lcl_NC_006958_1_prot_WP_011014507_1_1599 | -
SHSL4r: O succinylhomoserine lyase  elimination   reversible | O-Succinyl-L-homoserine + H2O -> Ammonium + 2-Oxobutanoate + H+ + Succinate | cytosol | 4.2.99.9, 2.5.1.48, 4.3.1.- | lcl_NC_006958_1_prot_WP_011015127_1_2323 or lcl_NC_006958_1_prot_WP_011015376_1_2659 | -
SUCR: Sucrose hydrolyzing enzyme | H2O + Sucrose -> D-Fructose + D-Glucose | cytosol | 2.4.1.10, 2.4.1.4, 3.2.1.26, 3.2.1.48, 3.2.1.10, 3.2.1.20, 2.4.1.9 | lcl_NC_006958_1_prot_WP_011014131_1_1083 or lcl_NC_006958_1_prot_WP_020948636_1_2521 | -
UREA: Urease | H2O + 2 H+ + Urea -> 2 Ammonium + CO2 | cytosol | 3.5.1.5 | lcl_NC_006958_1_prot_WP_003857708_1_85 or lcl_NC_006958_1_prot_WP_011013378_1_87 or (lcl_NC_006958_1_prot_WP_011013377_1_86 and lcl_NC_006958_1_prot_WP_011013378_1_87) or (lcl_NC_006958_1_prot_WP_003857708_1_85 and lcl_NC_006958_1_prot_WP_011013377_1_86 and lcl_NC_006958_1_prot_WP_011013378_1_87) or (lcl_NC_006958_1_prot_WP_003857703_1_90 and lcl_NC_006958_1_prot_WP_003857708_1_85 and lcl_NC_006958_1_prot_WP_011013378_1_87 and lcl_NC_006958_1_prot_WP_011013379_1_88 and lcl_NC_006958_1_prot_WP_011013380_1_89 and lcl_NC_006958_1_prot_WP_011013381_1_91) | -
URIH: Uridine hydrolase | H2O + Uridine -> Uracil + D-Ribose | cytosol | 3.2.2.3 | lcl_NC_006958_1_prot_WP_011014308_1_1324 or lcl_NC_006958_1_prot_WP_011014797_1_1875 | -
XYLK: Xylulokinase | D-Xylulose + ATP -> H+ + D-Xylulose 5-phosphate + ADP | cytosol | 2.7.1.17 | lcl_NC_006958_1_prot_WP_011013398_1_113 | -
ADK4: Adentylate kinase (ITP) | ITP + AMP <-> ADP + IDP | cytosol | - | lcl_NC_006958_1_prot_WP_003854403_1_537 | -
NDPK9: Nucleoside diphosphate kinase  ATPIDP | ATP + IDP -> ITP + ADP | cytosol | 2.7.4.6 | lcl_NC_006958_1_prot_WP_003859294_1_2253 | -
NTP10: Nucleoside-triphosphatase (ITP) | ITP + H2O -> H+ + IDP + Phosphate | cytosol | 3.6.1.5, 3.6.1.- | lcl_NC_006958_1_prot_WP_003863555_1_738 | -
NTPP9: Nucleoside triphosphate pyrophosphorylase (itp) | H2O + ITP -> Diphosphate + H+ + IMP | cytosol | 3.6.1.8, 3.6.1.9, 3.6.1.- | lcl_NC_006958_1_prot_WP_011015172_1_2380 | -
ALCD3 | 1-Propanol + NAD+ <-> NADH + H+ + Propanal | cytosol | - | lcl_NC_006958_1_prot_WP_011015597_1_2920 | -
ALCD3ir: Alcohol dehydrogenase Propanal | NADH + H+ + Propanal <-> 1-Propanol + NAD+ | cytosol | 1.1.1.51, 1.1.1.2, 1.1.1.1, 1.1.1.202, 1.1.1.21 | lcl_NC_006958_1_prot_WP_011015597_1_2920 | -
ALDD3: Aldehyde dehydrogenase  propanal  NAD | H2O + NAD+ + Propanal -> NADH + Propionate (n-C3:0) + 2 H+ | cytosol | - | lcl_NC_006958_1_prot_WP_011013720_1_527 or lcl_NC_006958_1_prot_WP_011015295_1_2545 | -
ALDD3y: Aldehyde dehydrogenase (propanal, NADP) | H2O + NADP+ + Propanal -> NADPH + Propionate (n-C3:0) + 2 H+ | cytosol | - | lcl_NC_006958_1_prot_WP_011015386_1_2669 | -
MMSAD2: Methylmalonate-semialdehyde dehydrogenase (propanol) | CoA + NAD+ + Propanal <-> NADH + Propanoyl-CoA + H+ | cytosol | 1.2.1.87 | lcl_NC_006958_1_prot_WP_011013433_1_159 | -
PTA2: Phosphate acetyltransferase | Propanoyl-CoA + Phosphate -> Propanoyl phosphate + CoA | cytosol | 2.3.1.8, 2.3.1.222 | lcl_NC_006958_1_prot_WP_011015350_1_2628 | -
CYO1a | Ubiquinol [cytosol] + 2 H+ [cytosol] + 2 Ferricytochrome c [cytosol] -> Ubiquinone [cytosol] + 2 Ferrocytochrome c [cytosol] + 2 H+ [extracellular space] | several | - | lcl_NC_006958_1_prot_WP_003856609_1_2082 and lcl_NC_006958_1_prot_WP_011014946_1_2083 and lcl_NC_006958_1_prot_WP_011014947_1_2084 | -
CYO1b | 2 Ferrocytochrome c + 0.5 O2 -> H2O + 2 Ferricytochrome c | cytosol | - | lcl_NC_006958_1_prot_WP_003859659_1_2085 and lcl_NC_006958_1_prot_WP_011014455_1_1528 and lcl_NC_006958_1_prot_WP_011014951_1_2087 and lcl_NC_006958_1_prot_WP_011015188_1_2403 | -
GLBRAN2: 1,4-alpha-glucan branching enzyme (glycogen -> bglycogen) | Glycogen -> Branching glycogen | cytosol | 2.4.1.18 | lcl_NC_006958_1_prot_WP_011014214_1_1188 | -
GLCP2: Glycogen phosphorylase | Branching glycogen + Phosphate -> D-Glucose 1-phosphate | cytosol | 2.4.1.1 | lcl_NC_006958_1_prot_WP_011014275_1_1268 | -
GLDBRAN2: Glycogen debranching enzyme (bglycogen -> glycogen) | Branching glycogen -> Glycogen | cytosol | 2.4.1.18 | lcl_NC_006958_1_prot_WP_011014885_1_1999 | -
GLCP: Glycogen phosphorylase | Glycogen + Phosphate -> D-Glucose 1-phosphate | cytosol | - | lcl_NC_006958_1_prot_WP_011014214_1_1188 or lcl_NC_006958_1_prot_WP_011014275_1_1268 or lcl_NC_006958_1_prot_WP_011014871_1_1979 | -
RBFK: Riboflavin kinase | Riboflavin + ATP -> H+ + ADP + FMN | cytosol | 2.7.1.26 | lcl_NC_006958_1_prot_WP_011014410_1_1465 or lcl_NC_006958_1_prot_WP_011014798_1_1876 | -
RBFSa: Riboflavin synthase | 4-(1-D-Ribitylamino)-5-aminouracil + 3,4-dihydroxy-2-butanone 4-phosphate -> 2 H2O + 6,7-Dimethyl-8-(1-D-ribityl)lumazine + Phosphate | cytosol | 2.5.1.78, 2.5.1.9 | lcl_NC_006958_1_prot_WP_003856018_1_1549 and lcl_NC_006958_1_prot_WP_011014470_1_1551 | -
RBFSb: Riboflavin synthase | 2 6,7-Dimethyl-8-(1-D-ribityl)lumazine -> Riboflavin + 4-(1-D-Ribitylamino)-5-aminouracil | cytosol | 2.5.1.9 | lcl_NC_006958_1_prot_WP_003856018_1_1549 and lcl_NC_006958_1_prot_WP_011014470_1_1551 | -
TDPDRR: DTDP-4-dehydrorhamnose reductase | H+ + NADPH + DTDP-4-dehydro-6-deoxy-L-mannose -> DTDP-L-rhamnose + NADP+ | cytosol | 1.1.1.133 | lcl_NC_006958_1_prot_WP_011013573_1_328 | -
TDPDRRr | DTDP-L-rhamnose + NADP+ <-> NADPH + H+ + DTDP-4-dehydro-6-deoxy-L-mannose | cytosol | - | lcl_NC_006958_1_prot_WP_011013573_1_328 | -